methylphosphonate degradation II in Streptomyces coelicolor A3(2)
Subsystem of Sco-GEM, a genome-scale metabolic model of Streptomyces coelicolor A3(2). It holds 1 reaction and 2 genes.
The model file names no subsystems; reactions are grouped by the subsystem or pathway that their identifiers have in BiGG, VMH, KEGG or MetaCyc, so a group may be only a fragment of its pathway.

1. alpha-D-ribose 1-methylphosphonate 5-triphosphate synthase (RIB1MPTS), EC 2.7.8.37
   ATP + methylphosphonate → Adenine + alpha-D-ribose-1-methylphosphonate-5-triphosphate  (cytoplasm)
   Genes: G_SCO6111 or G_SCO7680

Genes: G_SCO6111, G_SCO7680